apamin
Type: peptide

Targets:
1. KCa2.1 [KCNN1] (inhibitor, non-selective; pIC50 8.4; human; PMID 10683185, 15208027, 10696100, 36188602)
2. KCa2.2 [Kcnn2] (channel blocker, antagonist; pIC50 10.1-10.2; rat; PMID 8781233, 10696100)
3. KCa2.2 [KCNN2] (inhibitor, non-selective; pKd 9.4; human; PMID 10713270)
4. KCa2.3 [Kcnn3] (channel blocker, antagonist; pIC50 8.6; rat; PMID 11245600, 11533126, 36188602)